chitotriose (cpd23788) in ModelSEED biochemistry

formula C24H41N3O16, charge 0, mass 627.0; SMILES CC(=O)N[C@H]1[C@H](O[C@H]2[C@H](O)[C@@H](NC(C)=O)C(O)O[C@@H]2CO)O[C@H](CO)[C@@H](O[C@@H]2O[C@H](CO)[C@@H](O)[C@H](O)[C@H]2NC(C)=O)[C@@H]1O; InChIKey WZZVUHWLNMNWLW-MEWKLCDLSA-N

Synonyms: N,N',N''-triacetylchitotriose; triacetylchitotriose

MetaCyc CPD-13227; ChEBI 143141

Formed in:
- H2O + Chitodextrins <=> chitotriose (rxn23053, EC 3.2.1.14)
- H2O + Chitodextrins <=> Chitobiose + chitotriose (rxn43685, EC 3.2.1.202)
- chitotriose [outside] <=> chitotriose [inside] (rxn58418)
Consumed in:
- H2O + chitotriose => N-Acetyl-D-glucosamine + Chitobiose (rxn23056, EC 3.2.1.52)
- H2O + chitotriose <=> Acetate + N,N''-diacetylchitotriose (rxn23099, EC 3.5.1.-)
- O2 + chitotriose => H2O2 + N,N',N''-triacetylchitotriono-1,5-lactone (rxn54683)